A compound

Properties:
  Formula: C62H92O19
  Exact mass: 1140.6233
  Mol weight: 1141.38

Classification:
  Natural toxins > Marine biotoxins > Ciguatera fish poisoning; CFP > Cyclic polyethers

Name of this compound: Caribbean ciguatoxin 1
KEGG compound C20003
Also called: C-CTX 1

Cross-references:
  PubChem: 135626469
  ChEBI: 182164
